Pathway figure: Scheme of the cell–cell communication circuit
Paper: Design of artificial cell–cell communication using gene and metabolic networks. Thomas Bulter, et al. Proc Natl Acad Sci U S A. 2004 Feb 24;101(8):2299-2304. PMC356945, F1
Possible Homo sapiens genes, matched automatically to the figure's text: NDUFAB1, CPAT1, NAP1L1, NRP1, OPTN, ERVK-9, ERVK-11, ERVK-19

Caption: Scheme of the cell–cell communication circuit. Acetate functions as the communication molecule. The E. coli strain used in this work produces and secretes acetate at a constant rate through its amino acid biosynthesis. Acetate production is proportional to cell growth rather than environmental conditions and metabolic state, because the main production pathway from AcCoA is disrupted. Acetic acid diffuses freely across the cell membrane and into neighboring cells. Inside the cell, acetate is converted to AcP by Ack. In the absence of the histidine kinase NRII, AcP phosphorylates the response regulator NRI.NRI≈P binds the glnA enhancer sequence and induces the promoter glnAp2. Because acetate is constantly produced and secreted by the cell, expression from glnAp2 depends on population density.
